YOL162W (SGD:S000005522)
Organism: Saccharomyces cerevisiae S288C
Type: Gene Ontology causal activity model

Annotated activities:
- YOL162W acts in transmembrane transport [PMID 16118182]
- YOL162W has transmembrane transporter activity [PMID 16118182]
Other statements:
- YOL162W (located in endoplasmic reticulum) [PMID 26928762]